Curated chemical-gene interactions, Comparative Toxicogenomics Database
Organism: Sus scrofa

The compound results in decreased cleavage of protein:
- CASP3 (PMID 28438630)

Effects on cell and tissue processes:
- the compound results in decreased induction by virus of host apoptotic process, in Testis, Epithelial Cells, Cell Line (PMID 28438630)
- the compound results in decreased positive regulation of viral life cycle, in Testis, Epithelial Cells, Cell Line (PMID 28438630)

Compound: tylophorine (MeSH C004218)
